RAD23 (SGD:S000000763)
GO-CAM causal activity model. Organism: Saccharomyces cerevisiae S288C.

Annotated activities:
- RAD23 has damaged DNA binding [direct assay: PMID 9813069]
- RAD23 acts in negative regulation of transcription by RNA polymerase II [mutant phenotype: PMID 26150418]
- RAD23 acts in ERAD pathway [mutant phenotype: PMID 15167887]
- RAD23 acts in protein deglycosylation [direct assay: PMID 20016784]
- RAD23 acts in proteasome-mediated ubiquitin-dependent protein catabolic process [mutant phenotype: PMID 19889839]
- RAD23 has proteasome binding [direct assay: PMID 25311859]
- RAD23 has protein-macromolecule adaptor activity; input RPN1 [physical interaction: PMID 15121879]
- RAD23 has ubiquitin binding [direct assay: PMID 11323716]
Other statements:
- RAD23 (contributes to peptide-N4-(N-acetyl-beta-glucosaminyl)asparagine amidase activity (input PNG1)) [direct assay: PMID 20016784]
- RAD23 (located in mitochondrion) [high throughput direct assay: PMID 14576278]
- RAD23 (part of nucleotide-excision repair factor 2 complex) [direct assay: PMID 7768886]